EC 4.2.3.146: cyclooctat-9-en-7-ol synthase (BRENDA)
Reaction: geranylgeranyl diphosphate + H2O = cyclooctat-9-en-7-ol + diphosphate
Class: Lyases > Carbon-oxygen lyases > Acting on phosphates
Synonyms: cetB2, CotB2, CYC, diterpene cyclooctatin synthase
BRENDA pathways: isoprenoid biosynthesis
MetaCyc pathways: cyclooctatin biosynthesis

Protein in Streptomyces melanosporofaciens: studied in [Kim 2009a]; CotB2 (C9K1X5) [Tomita 2017, Meguro 2015, Kim 2009b, Görner 2013, Goerner 2015]
Reaction and mechanism in Streptomyces melanosporofaciens: geranylgeranyl diphosphate + H2O = cyclooctat-9-en-7-ol + diphosphate (proposed cyclization mechanism for CotB2. Bound to the enzyme, geranylgeranyl dithiophosphate (GGSPP) is folded into a unique S-shaped conformation in the active site pocket. GGSPP cannot undergo ionization and generate a reactive carbocation intermediate due to the C-S bond that links the thiodiphosphate moiety and the C20 chain. Therefore, the observed conformation of bound GGSPP is thought to represent the preionization state of the natural CotB2 substrate geranylgeranyl diphosphate) [Tomita 2017]; geranylgeranyl diphosphate + H2O = cyclooctat-9-en-7-ol + diphosphate (cyclization reaction mechanism analysis using three regiospecifically deuterated samples of geranylgeranyl diphosphate, the reaction proceeds via several cationic intermediates, detailed overview. Enzyme CotB2 catalyzes an unusually complex regiospecific and stereospecific cyclization that involves a unique carbon-carbon bond rearrangement and multiple hydride shifts, which all take place at a single active site) [Meguro 2015]
Natural substrates and products in Streptomyces melanosporofaciens: geranylgeranyl diphosphate + H2O -> cyclooctat-9-en-7-ol + diphosphate [Kim 2009a, Tomita 2017, Meguro 2015, Kim 2009b, Goerner 2015]; geranylgeranyl diphosphate + H2O -> cyclooctat-9-en-7-ol + diphosphate (the enzyme is involved in biosynthesis of cyclooctatin) [Görner 2013]
Substrates and products in Streptomyces melanosporofaciens: geranylgeranyl diphosphate + H2O -> cyclooctat-9-en-7-ol + diphosphate (when bound to the enzyme, geranylgeranyl dithiophosphate (GGSPP) is folded in the active site pocket into a unique S-shaped conformation. A Mg2+ ion is coordinated in an octahedral manner by the Asn220, Ser224, and Glu228 side chains of the NSE motif, as well as by a water molecule and the diphosphate group of GGSPP. Compared to the apoform, the side chain of Asn220 is rotated and oriented to allow Mg2+ binding. The diphosphate group of GGSPP is also recognized by Arg177, Arg227, and the basic motif residues Arg294 and Tyr295. Active site docking model for the complex of CotB2 and reaction product (2R,3R,6R,7S,11R,14R)-cyclooctat-9-en-7-ol) [Tomita 2017]; CotB2-catalyzed cyclization of geranylgeranyl diphosphate to the diterpene cyclooctat-9-en-7-ol [Tomita 2017]; CotB2 has the unique ability to synthesize the characteristic 5-8-5 fused-ring system of cyclooctat-9-en-7-ol having six chiral centers by cyclization of the universal diterpene precursor, the achiral C20 allylic diphosphate GGDP [Meguro 2015]; geranylgeranyl diphosphate + H2O -> cyclooctat-9-en-7-ol + diphosphate (the enzyme is involved in biosynthesis of cyclooctatin) [Kim 2009b]; geranylgeranyl diphosphate + H2O -> cyclooctat-9-en-7-ol + diphosphate [Görner 2013]
Metals and ions in Streptomyces melanosporofaciens: Mg2+ (required, in the substrate-bound form, a Mg2+ ion is coordinated in an octahedral manner by the Asn220, Ser224, and Glu228 side chains of the NSE motif, as well as by a water molecule and the diphosphate group of GGSPP. Compared to the apoform, the side chain of Asn220 is rotated and oriented to allow Mg2+ binding) [Tomita 2017]; Mg2+ (required) [Goerner 2015]
Function in Streptomyces melanosporofaciens: evolution (the enzyme belongs to the class I terpene cyclases) [Tomita 2017]; class I terpene cyclases contain two conserved motifs, DDXXD and (N,D)XX(S,T)XXX(E,D), in which residues cooperate to coordinate to the three bound Mg2+ ions that themselves bind and orient the substrate through its diphosphate moiety while facilitating the ionization of the C-O bond of the allylic diphosphate substrate, thereby initiating the cyclization cascade by the generation of a highly reactive carbocation intermediate. CotB2 has an unusual aspartate-rich motif (110DDMD), in which the interval between the second and third aspartate residues is only one residue, whereas typical terpene cyclases have two (DDXXD) or three (DDXXXD) intervening residues. The NSE/DTE motif (220NDFYSYDRE), which is involved in binding Mg2+ ions in class I terpene cyclases, is located opposite the aspartate-rich motif at the upper rim of the CotB2 active site. Stucture-function relationship, overview [Tomita 2017]; physiological function (the diterpene cyclase CotB2 catalyzes the cyclization of acyclic geranylgeranyl diphosphate (GGPP) to produce tricyclic (2R,3R,6R,7S,11R,14R)-cyclooctat-9-en-7-ol, which is characterized by a 5-8-5-fused ring skeleton and constitutes the carbon framework of a potent lisophospholipase inhibitor, cyclooctatin. Proposal of a cyclization cascade involving a unique carbon-carbon bond rearrangement combined with multiple hydride shifts, all occurring at a single active site. The enzyme exhibits effective control of ring formation and stereochemistry during CotB2 catalysis) [Tomita 2017]; physiological function (the enzyme catalyzes the formation of cyclooctat-9-en-7-ol, which is a precursor of cyclooctatin, a diterpene with a unique tricyclic diterpene skeleton characterized by a 5-8-5 fused-ring system, which is a potent inhibitor of lysophospholipase, an enzyme that catalyzes the hydrolysis of the fatty acid ester bonds of lysophospholipids) [Meguro 2015]; metabolism (the enzyme is involved in biosynthesis of cyclooctatin) [Kim 2009b, Görner 2013]
Variants in Streptomyces melanosporofaciens: F107A (site-directed mutagenesis, the mutant follows a different reaction mechanism compared to wild-type and produces the different product cembrane A in addition to cyclooctat-9-en-7-ol) [Tomita 2017, Meguro 2015]; F107L (site-directed mutagenesis, the mutant follows a different reaction mechanism compared to wild-type and produces the different products 3,7-dolabellatriene-9-ol and cyclooctat-6-en-8-ol in addition to cyclooctat-9-en-7-ol) [Tomita 2017]; F107Y (site-directed mutagenesis, the mutant follows a different reaction mechanism compared to wild-type and produces the different product cyclooctat-1,7-diene) [Tomita 2017, Meguro 2015]; F149L (site-directed mutagenesis, the mutant follows a different reaction mechanism compared to wild-type and produces the different product cyclooctat-7-en-3-ol, no formation of cyclooctat-9-en-7-ol) [Tomita 2017, Meguro 2015]; F185A (site-directed mutagenesis, the mutant follows a different reaction mechanism compared to wild-type and produces the different products 3,7-dolabellatriene-9-ol and cyclooctat-6-en-8-ol in addition to cyclooctat-9-en-7-ol) [Tomita 2017]; mutational analysis of the atypical aspartate-rich motif of CotB2. Proposed cyclization mechanism for CotB2 and its mutants, overview [Tomita 2017]; N103A (site-directed mutagenesis, the mutant follows a different reaction mechanism compared to wild-type and produces the different product 3,7,12-dolabellatriene instead of cyclooctat-9-en-7-ol) [Tomita 2017]; W186F (site-directed mutagenesis, the mutant follows a different reaction mechanism compared to wild-type and produces the different products 3,7-dolabellatriene-9-ol and cyclooctat-6-en-8-ol in addition to cyclooctat-9-en-7-ol) [Tomita 2017]; W186H (site-directed mutagenesis, the mutant follows a different reaction mechanism compared to wild-type and produces the different product 3,7,18-dolabellatriene instead of cyclooctat-9-en-7-ol) [Tomita 2017]; W186L (site-directed mutagenesis, the mutant follows a different reaction mechanism compared to wild-type and produces the different products cembrane A and 3,7,18-dolabellatriene and only low amounts of cyclooctat-9-en-7-ol) [Tomita 2017]; W288G (site-directed mutagenesis, the mutant follows a different reaction mechanism compared to wild-type and produces the different product 3,7,18-dolabellatriene) [Tomita 2017, Meguro 2015]; F107A (mutation results in the formation of a monocyclic cembrene, which structurally bears no resemblance to the parent compound cyclooctat-9-en-7-ol) [Görner 2013]
Variants in Streptomyces melanosporofaciens: F107G (the mutant enzyme produces cembrene A as single cyclization product) [Görner 2013]; F107Y (the mutant enzyme produces a product mixture) [Görner 2013]; F149H (the mutant enzyme produces a single cyclization product) [Görner 2013]; F149L (cyclisation of geranylgeranyl diphosphate by the the mutant enzyme results in the formation of the non-natural fusicoccane macrocycle cyclooctat-7-en-3-ol) [Görner 2013]; F149V (the mutant enzyme produces a single cyclization product) [Görner 2013]; epoxidation of product (1R,3E,7E,11S,12S)-3,7,18-dolabellatriene from mutant CotB2 W288G by acetic peracid, which is formed in situ by a lipase catalyzed reaction of acetic acid with H2O2, provides efficient access to two monooxidized dolabellanes and to a di-epoxidated dolabellane species. These compounds might act as synthons en-route to other dolabellanes with diversified bioactivities. Almost quantitative 3,7,18-dolabellatriene conversion into the non-natural compound (1R,3E,7E,11S,12S,18R)-dolabella-3,7-diene-20-ol by hydroboration-oxidation with an enantiomeric excess of 94%. Molecular docking of (1R,3E,7E,11S,12S)-3,7,18-dolabellatriene in the P450BM3_F87A and P450BM3_F87A/A328L active site of hydroxylase P450BM3 derived from Bacillus megaterium [Goerner 2015]; W288G (site-directed mutagenesis, the mutant produces (1R,3E,7E,11S,12S)-3,7,18-dolabellatriene instead of the native product cyclooctat-9-en-7-ol. In vivo CotB2 W288G reconstitution in an Escherichia coli based terpene production system, allows efficient production of this olefinic macrocycle) [Goerner 2015]
Subunits in Streptomyces melanosporofaciens: dimer (2 * 34000, SDS-PAGE) [Kim 2009b]
Molecular weight in Streptomyces melanosporofaciens: 78000 Da (gel filtration) [Kim 2009b]
pH optimum in Streptomyces melanosporofaciens: 7.5 (assay at) [Tomita 2017]
Temperature optimum in Streptomyces melanosporofaciens: 30 °C (assay at) [Tomita 2017]
Crystal structure in Streptomyces melanosporofaciens: purified recombinant native and SeMet-labeled enzyme CotB2 with bound substrate analogue geranylgeranyl thiodiphosphate, hanging drop vapor diffusion method, mixing of 0.001 ml of 10 mg/ml protein, in 20 mM Tris-HCl, pH 8.0, 5 mM MgSO4, with or without 1 mM substrate, with 0.001 ml of reservoir solution, and equilibration against 0.5 ml of reservoir solution, 20°C, the reservoir solution contains 0.1 M HEPES-NaOH, pH 7.0-8.5, and 1.4-1.5 M ammonium formate for the apoenzyme, 0.1 M Tris-HCl, pH 8.0, and 2.4 M ammonium formate for the apo-SeMet-enzyme, and 0.1 M bicine-NaOH, pH 9.0, and 20% PEG 6000 for the substrate-bound enzyme, X-ray diffraction structure determination and analysis. Molecular replacement. Only a single Mg2+ ion is present in the observed structure, coordinated by the Asn220, Ser224, and Glu228 side chains belonging to the canonical NSE/DTE motif [Tomita 2017]
Cloning in Streptomyces melanosporofaciens: expressed in Escherichia coli BL21(DE3) cells [Kim 2009a]; gene cotB2, recombinant expression of His-tagged wild-type and mutant enzymes in Escherichia coli strain BL21(DE3), selenomethionine-substituted CotB2 was expressed in Escherichia coli strain B834(DE3) [Tomita 2017]; overexpression of the cyclooctatin biosynthetic gene cluster in Escherichia coli [Kim 2009b]; expression in Escherichia coli [Görner 2013]; gene cotB2, recombinant expression of His-tagged wild-type and mutant enzymes in Escherichia coli strain BL21(DE3) [Goerner 2015]
Purification in Streptomyces melanosporofaciens: recombinant His-tagged wild-type and mutant enzymes from Escherichia coli strain BL21(DE3) by nickel affinity chromatography, ultrafiltration, and gel filtration to over 95% purity [Tomita 2017]
Application in Streptomyces melanosporofaciens: synthesis (in vivo CotB2 W288G reconstitution in an Escherichia coli based terpene production system allows efficient production of (1R,3E,7E,11S,12S)-3,7,18-dolabellatriene, which displays antibacterial activity against multi-drug resistant Staphylococcus aureus (MRSA)) [Goerner 2015]
Names used in Streptomyces melanosporofaciens: CotB2 [Kim 2009a, Tomita 2017, Meguro 2015, Kim 2009b, Görner 2013, Goerner 2015]

Protein in Streptomyces melanosporofaciens MI614-43F2: studied in [Kim 2009a]; CotB2 (C9K1X5) [Tomita 2017, Meguro 2015, Görner 2013, Goerner 2015]
Natural substrates and products in Streptomyces melanosporofaciens MI614-43F2: geranylgeranyl diphosphate + H2O -> cyclooctat-9-en-7-ol + diphosphate [Kim 2009a, Tomita 2017, Meguro 2015, Goerner 2015]; geranylgeranyl diphosphate + H2O -> cyclooctat-9-en-7-ol + diphosphate (the enzyme is involved in biosynthesis of cyclooctatin) [Görner 2013]
Substrates and products in Streptomyces melanosporofaciens MI614-43F2: geranylgeranyl diphosphate + H2O -> cyclooctat-9-en-7-ol + diphosphate (when bound to the enzyme, geranylgeranyl dithiophosphate (GGSPP) is folded in the active site pocket into a unique S-shaped conformation. A Mg2+ ion is coordinated in an octahedral manner by the Asn220, Ser224, and Glu228 side chains of the NSE motif, as well as by a water molecule and the diphosphate group of GGSPP. Compared to the apoform, the side chain of Asn220 is rotated and oriented to allow Mg2+ binding. The diphosphate group of GGSPP is also recognized by Arg177, Arg227, and the basic motif residues Arg294 and Tyr295. Active site docking model for the complex of CotB2 and reaction product (2R,3R,6R,7S,11R,14R)-cyclooctat-9-en-7-ol) [Tomita 2017]; CotB2-catalyzed cyclization of geranylgeranyl diphosphate to the diterpene cyclooctat-9-en-7-ol [Tomita 2017]; CotB2 has the unique ability to synthesize the characteristic 5-8-5 fused-ring system of cyclooctat-9-en-7-ol having six chiral centers by cyclization of the universal diterpene precursor, the achiral C20 allylic diphosphate GGDP [Meguro 2015]; geranylgeranyl diphosphate + H2O -> cyclooctat-9-en-7-ol + diphosphate [Görner 2013]

Protein in Streptomyces sp.: studied in [Zhang 2014]
Natural substrates and products in Streptomyces sp.: geranylgeranyl diphosphate + H2O -> cyclooctat-9-en-7-ol + diphosphate [Zhang 2014]
Crystal structure in Streptomyces sp.: sitting drop vapor diffusion method, using 0.8 M NaH2PO4/K2HPO4 pH 7.8 [Zhang 2014]
Cloning in Streptomyces sp.: expressed in Escherichia coli BL21(DE3) cells [Zhang 2014]
Purification in Streptomyces sp.: Ni-chelating Sepharose affinity column chromatography and Superdex 200gel filtration [Zhang 2014]
Names used in Streptomyces sp.: CYC [Zhang 2014]; diterpene cyclooctatin synthase [Zhang 2014]

Protein in Streptomyces melanosporofaciens M1614-43f2: CotB2 (C9K1X5) [Kim 2009b]
Natural substrates and products in Streptomyces melanosporofaciens M1614-43f2: geranylgeranyl diphosphate + H2O -> cyclooctat-9-en-7-ol + diphosphate [Kim 2009b]
Substrates and products in Streptomyces melanosporofaciens M1614-43f2: geranylgeranyl diphosphate + H2O -> cyclooctat-9-en-7-ol + diphosphate (the enzyme is involved in biosynthesis of cyclooctatin) [Kim 2009b]

Protein in Streptomyces sp. LZ35: studied in [Zhang 2014]
Natural substrates and products in Streptomyces sp. LZ35: geranylgeranyl diphosphate + H2O -> cyclooctat-9-en-7-ol + diphosphate [Zhang 2014]

References:
[Zhang 2014] Zhang, X.;, Shang, G.; Gu, L.; Shen Y. Crystallization and preliminary X-ray diffraction analysis of the diterpene cyclooctatin synthase (CYC) from Streptomyces sp. LZ35 (2014), Acta Crystallogr. Sect. F, 70, 366-369.
[Kim 2009a] Kim, S.Y.; Zhao, P.; Igarashi, M.; Sawa, R.; Tomita, T.; Nishiyama, M.; Kuzuyama, T. Cloning and heterologous expression of the cyclooctatin biosynthetic gene cluster afford a diterpene cyclase and two p450 hydroxylases (2009), Chem. Biol., 16, 736-743.
[Tomita 2017] Tomita, T.; Kim, S.Y.; Teramoto, K.; Meguro, A.; Ozaki, T.; Yoshida, A.; Motoyoshi, Y.; Mori, N.; Ishigami, K.; Watanabe, H.; Nishiyama, M.; Kuzuyama, T. Structural insights into the CotB2-catalyzed cyclization of geranylgeranyl diphosphate to the diterpene cyclooctat-9-en-7-ol (2017), ACS Chem. Biol., 12, 1621-1628 .
[Meguro 2015] Meguro, A.; Motoyoshi, Y.; Teramoto, K.; Ueda, S.; Totsuka, Y.; Ando, Y.; Tomita, T.; Kim, S.Y.; Kimura, T.; Igarashi, M.; Sawa, R.; Shinada, T.; Nishiyama, M.; Kuzuyama, T. An unusual terpene cyclization mechanism involving a carbon-carbon bond rearrangement (2015), Angew. Chem. Int. Ed. Engl., 54, 4353-4356 .
[Kim 2009b] Kim, S.; Zhao, P.; Igarashi, M.; Sawa, R.; Tomita, T.; Nishiyama, M.; Kuzuyama, T. Cloning and heterologous expression of the cyclooctatin biosynthetic gene cluster afford a diterpene cyclase and two P450 hydroxylases (2009), Chem. Biol., 16, 736-743 .
[Görner 2013] Görner, C.; Häuslein, I.; Schrepfer, P.; Eisenreich, W.; Brück, T. Targeted engineering of cyclooctat-9-en-7-ol synthase A stereospecific access to two new non-natural fusicoccane-type diterpenes (2013), ChemCatChem, 5, 3289-3298 .
[Goerner 2015] Goerner, C.; Hirte, M.; Huber, S.; Schrepfer, P.; Brueck, T. Stereoselective chemo-enzymatic oxidation routes for (1R,3E,7E,11S,12S)-3,7,18-dolabellatriene (2015), Front. Microbiol., 6, 1115 .